ATP-binding cassette, subfamily B, fatty acid transporter
KEGG ortholog K24820

Functional classification
- KEGG Orthology (KO) > Brite Hierarchies > Protein families: signaling and cellular processes > Transporters
- Transporters > ABC transporters, eukaryotic type > ABCB (MDR/TAP) subfamily > ABCB-BAC subgroup

Genes in model organisms
- Mycobacterium tuberculosis H37Rv: Rv1272c

Cross-references
- COG: COG1132
- TC: 3.A.1

References
- Martin A and Daniel J. The ABC transporter Rv1272c of Mycobacterium tuberculosis enhances the import of long-chain fatty acids in Escherichia coli. Biochem Biophys Res Commun 496:667-672 (2018) doi:10.1016/j.bbrc.2018.01.115
